Kinetic measurements of one enzymatic reaction
Rattus norvegicus: cholestenone 5alpha-reductase (EC 1.3.1.22).
  - forward direction; rate law Michaelis-Menten; recombinant; pH 7, 37 °C; Vmax 2.333e-08 ± 1.667e-09 mol s^-1 g^-1, Km(Corticosterone) 1.66e-05 ± 3.8e-06 M, concentration(NADPH) 0.002 M
  - forward direction; rate law Michaelis-Menten; recombinant; pH 5, 37 °C; concentration(NADPH) 0.002 M, Km(Corticosterone) 3.76e-07 ± 1.35e-07 M, Vmax 3.333e-09 ± 1.667e-10 mol s^-1 g^-1

Reaction: H+ + NADPH + Corticosterone <-> NADP+ + 5alpha-Dihydrocorticosterone (SABIO-RK)